Equation: dTDP-6-deoxy-beta-L-talose + NAD(+) = dTDP-4-dehydro-beta-L-rhamnose + NADH + H(+)
Participants:
- dTDP-6-deoxy-beta-L-talose [dTDP-6-deoxy-β-L-talose(2−)]: CHEBI:68576; formula C16H24N2O15P2, charge -2; SMILES Cc1cn([C@H]2C[C@H](O)[C@@H](COP(=O)([O-])OP(=O)([O-])O[C@H]3O[C@@H](C)[C@@H](O)[C@@H](O)[C@H]3O)O2)c(=O)[nH]c1=O
- NAD(+) [NAD(1−)]: CHEBI:57540; formula C21H26N7O14P2, charge -1; SMILES NC(=O)c1ccc[n+]([C@@H]2O[C@H](COP(=O)([O-])OP(=O)([O-])OC[C@H]3O[C@@H](n4cnc5c(N)ncnc54)[C@H](O)[C@@H]3O)[C@@H](O)[C@H]2O)c1
- dTDP-4-dehydro-beta-L-rhamnose [dTDP-4-dehydro-β-L-rhamnose(2−)]: CHEBI:62830; formula C16H22N2O15P2, charge -2; SMILES Cc1cn([C@H]2C[C@H](O)[C@@H](COP(=O)([O-])OP(=O)([O-])O[C@H]3O[C@@H](C)C(=O)[C@@H](O)[C@H]3O)O2)c(=O)[nH]c1=O
- NADH [NADH(2−)]: CHEBI:57945; formula C21H27N7O14P2, charge -2; SMILES NC(=O)C1=CN([C@@H]2O[C@H](COP(=O)([O-])OP(=O)([O-])OC[C@H]3O[C@@H](n4cnc5c(N)ncnc54)[C@H](O)[C@@H]3O)[C@@H](O)[C@H]2O)C=CC1
- H(+) [hydron]: CHEBI:15378; formula H, charge 1; SMILES [H+]
Reaction SMILES (left to right): CC1=CN([C@H]2C[C@H](O)[C@@H](COP(=O)([O-])OP(=O)([O-])O[C@H]3O[C@@H](C)[C@@H](O)[C@@H](O)[C@H]3O)O2)C(=O)NC1=O.NC(=O)C1=CC=C[N+]([C@@H]2O[C@H](COP(=O)([O-])OP(=O)([O-])OC[C@H]3O[C@@H](N4C=NC5=C4N=CN=C5N)[C@H](O)[C@@H]3O)[C@@H](O)[C@H]2O)=C1>>CC1=CN([C@H]2C[C@H](O)[C@@H](COP(=O)([O-])OP(=O)([O-])O[C@H]3O[C@@H](C)C(=O)[C@@H](O)[C@H]3O)O2)C(=O)NC1=O.NC(=O)C1=CN([C@@H]2O[C@H](COP(=O)([O-])OP(=O)([O-])OC[C@H]3O[C@@H](N4C=NC5=C4N=CN=C5N)[C@H](O)[C@@H]3O)[C@@H](O)[C@H]2O)C=CC1.[H+]
Status: approved, chemically balanced.

Enzymes curated in Swiss-Prot (2 proteins, 2 organisms):
- Aggregatibacter actinomycetemcomitans (Actinobacillus actinomycetemcomitans) (Haemophilus actinomycetemcomitans): tll (O66256; experimental; PMID:10702238)
- Kitasatospora kifunensis (Streptomyces kifunensis): tal (E5F146; experimental; PMID:20667525)

Literature: PMID:20667525, PMID:10702238

Enzyme classification: EC 1.1.1.339, dTDP-6-deoxy-L-talose 4-dehydrogenase (NAD(+)); EC 1.1.1.344, dTDP-6-deoxy-L-talose 4-dehydrogenase [NAD(P)(+)]
Cross-references: MetaCyc RXN-13749; KEGG R10190; MetaCyc RXN-14184
Rhea entry RHEA:34447.
